Oxidative Phosphorylation in an unnamed organism
Subsystem of  (BioModels MODEL2408040001), a genome-scale metabolic model of an unnamed organism. It holds 17 reactions and 87 genes.

1. ATP synthase (four protons for one ATP) (ATPS4r), EC 3.6.3.14
   ADP [cytoplasm] + Phosphate [cytoplasm] + 4 H+ [extracellular] ⇌ 3 H+ [cytoplasm] + H2O [cytoplasm] + ATP [cytoplasm]
   Genes: ((SCO5369 and SCO5368 and SCO5367) and (SCO5374 and SCO5373 and SCO5372 and SCO5371 and SCO5370) and SCO5366) or ((SCO5369 and SCO5368 and SCO5367) and (SCO5374 and SCO5373 and SCO5372 and SCO5371 and SCO5370))

2. NAD transhydrogenase (NADTRHD), EC 1.6.1.1, 1.6.1.2, 1.6.1.3
   Nicotinamide adenine dinucleotide phosphate - reduced + Nicotinamide adenine dinucleotide → Nicotinamide adenine dinucleotide phosphate + Nicotinamide adenine dinucleotide - reduced  (cytoplasm)
   Genes: SCO7622 and SCO7623

3. nitrite Reductase (NADH) (NTRIR2x), EC 1.7.1.15, 1.7.1.4
   5 H+ + 3 Nicotinamide adenine dinucleotide - reduced + Nitrite → 2 H2O + 3 Nicotinamide adenine dinucleotide + Ammonium  (cytoplasm)
   Genes: SCO2487 and SCO2488

4. polyphosphate kinase (PPK2r), EC 2.7.4.1
   ATP + Diphosphate ⇌ ADP + Inorganic triphosphate  (cytoplasm)
   Genes: SCO4145

5. NAD(P) transhydrogenase (THD2), EC 1.6.1.1
   Nicotinamide adenine dinucleotide phosphate [cytoplasm] + Nicotinamide adenine dinucleotide - reduced [cytoplasm] + 2 H+ [extracellular] → Nicotinamide adenine dinucleotide phosphate - reduced [cytoplasm] + 2 H+ [cytoplasm] + Nicotinamide adenine dinucleotide [cytoplasm]
   Genes: SCO7622 and SCO7623

6. thioredoxin reductase (NADPH) (TRDR), EC 1.8.1.9
   Nicotinamide adenine dinucleotide phosphate - reduced + H+ + Oxidized thioredoxin → Nicotinamide adenine dinucleotide phosphate + Reduced thioredoxin  (cytoplasm)
   Genes: (SCO3890 or SCO6834 or SCO7298) and (SCO0885 or SCO3889 or SCO5419 or SCO5438)

7. cytochrome bc1c complex (reductase, menaquinol: 2 protons) (CYO2a)
   6 H+ [cytoplasm] + Menaquinol 9 [cytoplasm] + 2 Ferricytochrome c [cytoplasm] → Menaquinone 9 [cytoplasm] + 6 H+ [extracellular] + 2 Ferrocytochrome c [cytoplasm]
   Genes: SCO2150 and SCO2149 and (SCO7236 or SCO2148 or SCO7120)

8. cytochrome aa3 oxidase (2 protons) (CYO2b)
   0.5 O2 + 2 Ferrocytochrome c → H2O + 2 Ferricytochrome c  (cytoplasm)
   Genes: SCO1934 and SCO2156 and (SCO7234 or SCO2155) and SCO2151 and SCO1930

9. glycerol-3-phosphate dehydrogenase (menaquinone-9) (G3PD6), EC 1.1.99.5
   Glycerol 3-phosphate + Menaquinone 9 → Dihydroxyacetone phosphate + Menaquinol 9  (cytoplasm)
   Genes: SCO0670 or SCO1661 or SCO4774 or (SCO7005 and SCO7006)

10. cytochrome oxidase bd (menaquinol-9: 2 protons) (CYTBD2)
   2 H+ [cytoplasm] + 0.5 O2 [cytoplasm] + Menaquinol 9 [cytoplasm] → H2O [cytoplasm] + Menaquinone 9 [cytoplasm] + 2 H+ [extracellular]
   Genes: SCO3945 and SCO3946

11. L-Lactate dehydrogenase (menaquinone) (L-LACD4), EC 1.1.2.3
   Menaquinone 9 + L-Lactate → Pyruvate + Menaquinol 9  (cytoplasm)
   Genes: SCO0763 or (SCO0815 and SCO0816 and SCO0817)

12. fumarate reductase (menaquione-9) (FRD8), EC 1.3.99.1
   Menaquinol 9 + Fumarate → Menaquinone 9 + Succinate  (cytoplasm)
   Genes: SCO0923 and SCO0922 and SCO0924

13. NADH dehydrogenase (menaquinone-9 & 0 protons) (NADH10), EC 1.6.99.3
   H+ + Nicotinamide adenine dinucleotide - reduced + Menaquinone 9 → Nicotinamide adenine dinucleotide + Menaquinol 9  (cytoplasm)
   Genes: SCO3092 or SCO7101 or SCO7319 or SCO6496 or SCO0158 or SCO4119

14. quinol monooxygenase (menaquinol 9) (QMO3)
   2 O2 + Menaquinol 9 → 2 H+ + Menaquinone 9 + 2 Superoxide anion  (cytoplasm)
   Genes: none (spontaneous)

15. NADH dehydrogenase (menaquinone-9 & 3 protons) (NADH17), EC 1.6.5.3
   4 H+ [cytoplasm] + Nicotinamide adenine dinucleotide - reduced [cytoplasm] + Menaquinone 9 [cytoplasm] → Nicotinamide adenine dinucleotide [cytoplasm] + Menaquinol 9 [cytoplasm] + 3 H+ [extracellular]
   Genes: (SCO4562 or SCO4599) and (SCO4563 or SCO4600) and SCO4564 and (SCO3392 or SCO4565) and SCO4566 and (SCO4567 or SCO6560) and SCO4568 and (SCO4569 or SCO4602) and (SCO4570 or SCO4603) and (SCO4571 or SCO4604) and (SCO4572 or SCO4605) and (SCO4573 or SCO4606 or SCO6954) and (SCO4574 or SCO4607) and (SCO4575 or SCO4608)

16. succinate dehydrogenase (menaquione-9) (SUCD3), EC 1.3.99.1
   Menaquinone 9 [cytoplasm] + Succinate [cytoplasm] + 2 H+ [extracellular] → 2 H+ [cytoplasm] + Menaquinol 9 [cytoplasm] + Fumarate [cytoplasm]
   Genes: (SCO4856 or SCO5107 or SCO7109) and (SCO4855 or SCO5106) and SCO4858 and SCO4857

17. pyruvate oxidase (POX3), EC 1.2.2.2
   H2O + Pyruvate + Flavin adenine dinucleotide oxidized → CO2 + Acetate + Flavin adenine dinucleotide reduced  (cytoplasm)
   Genes: SCO6155 or SCO7412